Anti-Inflammatory Drugs in Patients with Ischemic Heart Disease
Anti-Inflammatory Drugs in Patients with Ischemic Heart Disease. Ana María Pello Lázaro, et al. J Clin Med. 2021 Jul;10(13):2835. PMC8268779, F1

The arachidonic acid pathway. Abbreviations: COX: cyclooxygenase; NSAIDs: non-steroidal anti-inflammatory drugs; PG: prostaglandin; TX: thromboxane; HPETE: hydroperoxyeicosatetraenoic acid; HETE: hydroxyeicosatetraenoic acid.

Text mining of the figure suggests these Homo sapiens genes: MT-CO1, PGF, MT-CO2
